calcium silicate
Cricetulus griseus, Comparative Toxicogenomics Database, MeSH C031293

Effects on cell and tissue processes:
- calcium silicate results in increased positive regulation of cell death, in Lung, Fibroblasts, Cells, Cultured (PMID 22214164)
- calcium silicate results in decreased positive regulation of cell population proliferation, in Lung, Fibroblasts, Cells, Cultured (PMID 22214164)
